Reaction: PMF (MNXM01) [side 1] + beta-D-galacturonate (MNXM1106181) [side 1] = PMF (MNXM01) [side 2] + beta-D-galacturonate (MNXM1106181) [side 2]
Mass and charge balanced. Transport between compartments.
Compounds:
- PMF (MNXM01; mnx:PMF), H, charge 1, SMILES [H+]
- beta-D-galacturonate (MNXM1106181; chebi:85312), C6H9O7, charge -1, SMILES O=C([O-])[C@H]1O[C@@H](O)[C@H](O)[C@@H](O)[C@H]1O

The same reaction in each source database:
- ModelSEED: H+ [outside] + D-Galacturonate [outside] = H+ [inside] + D-Galacturonate [inside]
- ModelSEED: H+ [outside] + galacturonate [outside] = H+ [inside] + D-Galacturonate [inside]

Names: D-galacturonate transport via proton symport, reversible; D-galacturonate:proton symport; GALURt2r; Transport of D-galacturonate; galacturonate transport in via proton symport; TRANS-RXN-123.cp; rbs_303
EC numbers: 2.A.1.14.-
Source identifiers: ModelSEED rxn05673, ModelSEED rxn08588, ModelSEED rxn11100
MetaNetX MNXR136479
